RHEA:77079: N,N-dimethyl-cadaverine + 2,6,9-trimethyl-13-oxatetracyclo[6.3.1.1(6,9).0(1,5)]tridecane carbocation = pre-flavunoidine + H(+)

Left side:
- N,N-dimethyl-cadaverine [N,N-dimethyl-cadaverine(+2)]: CHEBI:193108; formula C7H20N2, charge 2; SMILES C[NH+](C)CCCCC[NH3+]
- 2,6,9-trimethyl-13-oxatetracyclo[6.3.1.1(6,9).0(1,5)]tridecane carbocation [2,6,9-trimethyl-13-oxatetracyclo[6.3.1.16,9.01,5]tridecane carbocation]: CHEBI:195527; formula C15H23O, charge 1; SMILES CC1CCC2C3(C)[CH+]C4CC12CCC4(C)O3
Right side:
- pre-flavunoidine [pre-flavunoidine(2+)]: CHEBI:194090; formula C22H42N2O, charge 2; SMILES CC1CCC2C13CCC1(C)OC2(C)C([NH2+]CCCCC[NH+](C)C)C1C3
- H(+) [hydron]: CHEBI:15378; formula H, charge 1; SMILES [H+]
Reaction SMILES (left to right): C[NH+](C)CCCCC[NH3+].CC1CCC2C3(C)[CH+]C4CC12CCC4(C)O3>>CC1CCC2C13CCC1(C)OC2(C)C([NH2+]CCCCC[NH+](C)C)C1C3.[H+]
Status: approved, chemically balanced.

Enzymes curated in Swiss-Prot (1 proteins, 1 organisms):
- Aspergillus flavus (strain ATCC 200026 / FGSC A1120 / IAM 13836 / NRRL 3357 / JCM 12722 / SRRC 167): flvF, Terpene cyclase-like protein flvF (B8NHE1; physiological direction left-to-right; experimental; PMID:31885262)

Literature: PMID:31885262
